Pathway figure: Proposed model for the role of c-Cbl in tamoxifen resistance of HER2-overexpressing breast cancer cells
Paper: C-Cbl reverses HER2-mediated tamoxifen resistance in human breast cancer cells. Wei Li, et al. BMC Cancer. 2018;18:507. PMC5930956, F11
Text mining of the figure suggests these Homo sapiens genes: ERBB2, SRC, CBL, TAM

Caption: Proposed model for the role of c-Cbl in tamoxifen resistance of HER2-overexpressing breast cancer cells. In HER2-overexpressing breast cancer cells, ER-c-Src-HER2 complex formation results in HER2 signaling pathway activation and tamoxifen resistance. c-Cbl reduces ER-c-Src-HER2 complex formation by inhibiting lipid rafts and restores the sensitivity to tamoxifen
